toxR regulon
Pseudomonas aeruginosa PAO1, Abasy Atlas

Regulator gene: PA0707, transcriptional regulator ToxR

Activated targets (7):
- orf1 (PA3842), chaperone: strong evidence
- tolR (PA0970), TolR protein: strong evidence
- tolQ (PA0969), TolQ protein: strong evidence
- eta (PA1148), exotoxin A: strong evidence
- tolB (PA0972), translocation protein TolB: strong evidence
- tolA (PA0971), TolA protein: strong evidence
- pal (PA0973), peptidoglycan associated lipoprotein OprL: strong evidence
